Isoproterenol
Macaca fascicularis, Comparative Toxicogenomics Database, MeSH D007545

Effects on cell and tissue processes:
- Isoproterenol results in increased lipid catabolic process, in Adipose Tissue, Brown, Adipocytes, Brown (PMID 9024225)
